Automatic matches of the figure's words to Mus musculus gene names (unchecked): Dusp1, Pdgfra, Pdgfrb

Caption: Diagram of potential mechanism of action of CP-673451 in GBM cells.
Paper: PDGF-R inhibition induces glioblastoma cell differentiation via DUSP1/p38MAPK signalling. Rosemary Lane, et al. Oncogene. 2022;41(19):2749-2763. PMC9076540, F8
Pathway figure: PDGF-RA/B inhibition by CP-673451 induces differentiation of glioblastoma cells via DUSP1/p38MAPK pathway activation
